Phenylethanolamine N-methyltransferase (gene PNMT, UniProt P11086, HMDBP00406, locus 17q); also called Noradrenaline N-methyltransferase, PNMTase

Organism: Homo sapiens
EC: 2.1.1.28
General function: Involved in methyltransferase activity
Specific function: Converts noradrenaline to adrenaline.
Domains: NNMT_PNMT_TEMT (PF01234)

Reactions
reaction R02533 (experimental data)

Pathways
(R)-adrenaline biosynthesis; Alkaptonuria (SMP00169); Aromatic L-Aminoacid Decarboxylase Deficiency (SMP00170); Disulfiram Action Pathway (SMP00429); Dopamine beta-hydroxylase deficiency (SMP00498); Hawkinsinuria (SMP00190); Monoamine oxidase-a deficiency (MAO-A) (SMP00533); Tyrosine hydroxylase deficiency (SMP00497); Tyrosine metabolism (map00350); Tyrosine metabolism (map00350); Tyrosine metabolism (map00350); Tyrosinemia Type I (SMP00218); Tyrosinemia, transient, of the newborn (SMP00494)

Associated metabolites
Epinephrine; Norepinephrine; S-Adenosylmethionine; 2-Hydroxyphenethylamine; S-Adenosylhomocysteine; N-Methylphenylethanolamine

Gene Ontology
Biological process: epinephrine biosynthetic process; cellular nitrogen compound metabolic process; catecholamine biosynthetic process
Cellular component: cytosol
Function: catalytic activity; transferase activity; transferase activity, transferring one-carbon groups; methyltransferase activity
Molecular function: phenylethanolamine N-methyltransferase activity

References
PMID 15489334, PMID 3372503, PMID 2835776, PMID 11591352, PMID 16363801, PMID 16942016, PMID 17845018, PMID 16277617